D-galactonate degradation in Escherichia coli O139:H28 (strain E24377A / ETEC)

Class: Carbohydrate acid metabolism

Sub-pathway: D-glyceraldehyde 3-phosphate and pyruvate from D-galactonate
Step 1 of 3: D-galactonate dehydratase, gene dgoD (EcE24377A_4201), UniProt A7ZTP7, EC 4.2.1.6
  D-galactonate = 2-dehydro-3-deoxy-D-galactonate + H2O [RHEA:18649]
  Cofactors: Mg(2+)
  Evidence for the pathway: by sequence model
